O-acetyl-L-carnitine (Homo sapiens): relations recorded in Recon X
The pairs below are inferred automatically from reactions and complexes. Any citations are for those, not for the pair itself.

O-acetyl-L-carnitine is produced from (R)-carnitine [PMID 3759988, 7829107, 11257506]; acetyl-CoA(4-) [PMID 3759988, 7829107, 11257506].
O-acetyl-L-carnitine is used to produce (R)-carnitine [PMID 3759988, 7829107, 11257506]; acetyl-CoA(4-) [PMID 3759988, 7829107, 11257506].
O-acetyl-L-carnitine reacts with coenzyme A(4-) [PMID 3759988, 7829107, 11257506].